Transcription factor: Nupr1 (nuclear protein transcription regulator 1)
Species: Mus musculus
Database: TRRUST v2
Content: regulatory links found by sentence-based text mining and checked by hand

Repressed targets (3):
- Ccna2 (cyclin A2): PMID 23900510
- Hmox1 (heme oxygenase 1): PMID 25475530
- Tcf19 (transcription factor 19): PMID 23900510

Targets, direction not stated (3):
- Ep300 (E1A binding protein p300): PMID 11940591
- Gcg (glucagon): PMID 11940591
- Paxip1 (PAX interacting (with transcription-activation domain) protein 1): PMID 11940591
